Candidate Homo sapiens genes, from OCR of the figure and alias matching: POR, VDAC2, SLC19A2, PTPN5, SLCO6A1, GSTK1, GSTA1, GSTA2, GSTA3, GSTA4, GSTA5, GSTM1, GSTM2, GSTM3, GSTM4, GSTM5, GSTO1, GSTO2, GSTP1, GSTT1, GSTT2, GSTZ1, GSTT2B

Caption: Possible causes of variation in cyclophosphamide kinetics. (a) The different POR enzyme polymorphisms and expression levels that can affect the drug bioactivation. (b) Sequence of administration - cyclophosphamide administration after busulphan since several enzymes are involved in both drugs' metabolic pathways. Bu: busulphan; Cy: cyclophosphamide; CYP: cytochrome P450; GST: glutathione S-transferase; POR: cytochrome P450 oxidoreductase; THT: tetrahydrothiophene
Paper: Cyclophosphamide Pharmacogenomic Variation in Cancer Treatment and Its Effect on Bioactivation and Pharmacokinetics. Ibrahim El-Serafi, et al. Adv Pharmacol Pharm Sci. 2024;2024(NA). PMC11223907, F3
Pathway figure: Possible causes of variation in cyclophosphamide kinetics
